PAXBP1-AS1 (Homo sapiens): relations recorded in Comparative Toxicogenomics Database

PAXBP1-AS1 is affected by bisphenol A [PMID 31601247]; fulvestrant [PMID 31601247]; methotrexate [PMID 24449571]; methylisothiazolinone [PMID 31629900]; propofol [PMID 35238236].